Simplified diagram of the proposed signalling events leading to Cyp7b gene transcription in synovial fibroblasts
Tumour necrosis factor-α stimulates dehydroepiandrosterone metabolism in human fibroblast-like synoviocytes: a role for nuclear factor-κB and activator protein-1 in the regulation of expression of cytochrome p450 enzyme 7b. John Dulos, et al. Arthritis Res Ther. 2005;7(6):R1271-R1280. PMC1297571, F6

Simplified diagram of the proposed signalling events leading to Cyp7b gene transcription in synovial fibroblasts. Using inhibitors of the mitogen-activated protein kinase (MAPK) kinase (MEK)1/extracellular signal (mitogenic)-regulated kinase (ERK)1/2 pathway (i.e. PD98059), the p38 MAPK pathway (i.e. SB203580), the c-Jun-NH2-terminal kinase (JNK) pathway (i.e. SP600125), the IκB/nuclear factor-κB (NF-κB) pathway (i.e. PSI; dashed line) and the NF-κB/activator protein (AP)-1 pathway SN50, it was established that the NF-κB and AP-1 pathway is relevant to Cyp7b activity. All experiments were performed using synovial fibroblasts derived from patients with rheumatoid arthritis. Cyp7b, cytochrome p450 enzyme 7b; IκBα, inhibitor of NF-κB; IKK, IκB kinase complex (composed of three subunits – IKKα, IKKβ, and IKKγ [NEMO]; RelA (p65) and NF-κB1 [p50/p105] are subunits of NF-κB); RIP, receptor interacting protein; TNF, tumour necrosis factor; TNFR, TNF-α receptor; TRADD, TNF receptor associated death domain; TRAF, TNF receptor associated factor.

Possible Homo sapiens genes, matched automatically to the figure's text: TNF, TRADD, FADD, TRAF2
Possible Mus musculus genes, matched automatically to the figure's text: Tnf, Tradd, Fadd, Rip, Traf2
